Reaction: 3-deacetyl-3-(1-hydroxyethyl)bacteriochlorophyllide-a:NAD+ oxidoreductase (bacteriochlorophyllide a-forming)
KEGG reaction R09055

Equation:
3-Hydroxyethylbacteriochlorophyllide a + NAD+ <=> Bacteriochlorophyllide a + NADH + H+

Compounds:
* NAD+ (C00003, C21H28N7O14P2)
* NADH (C00004, C21H29N7O14P2)
* H+ (C00080, H)
* 3-Hydroxyethylbacteriochlorophyllide a (C18153, C35H38MgN4O6)
* Bacteriochlorophyllide a (C18155, C35H36MgN4O6)

Substrate-product pairs:
* 3-Hydroxyethylbacteriochlorophyllide a / Bacteriochlorophyllide a (RC01377)

Pathways:
* Porphyrin metabolism (map00860)
* Biosynthesis of secondary metabolites (map01110)

Enzymes:
* bacteriochlorophyllide a dehydrogenase (EC 1.1.1.396)

Orthologs:
* bacteriochlorophyllide a dehydrogenase (bchC, K11337)

Cross-references:
* RHEA: 19736
